Ac-Asp-Glu(3-)
Type: small molecule
Organism: Homo sapiens
Identifier: CHEBI:76931

Targets:
1. Ac-Asp-Glu(3-) (small molecule) up-regulates the quantity of L-glutamate(1-) (small molecule) as its precursor. PMID 10085079
2. Ac-Asp-Glu(3-) (small molecule) up-regulates the quantity of N-acetyl-L-aspartate(2-) (small molecule) as its precursor. PMID 10085079